Drug: Kakkontokajutsubuto
KEGG drug D06927

Properties:
Component: Pueraria root, Ephedra herb, Jujube, Atractylodes lancea rhizome, Cinnamon bark, Glycyrrhiza, Peony root, Ginger, Processed aconite root

Efficacy:
Analgesic, Anti-inflammatory, Antipyretic

Interactions:
DDI search

Classification:
Therapeutic category of drugs in Japan > 5  Crude drugs and Chinese medicine formulations > 52  Traditional Chinese medicines > 520  Traditional Chinese medicines > 5200  Traditional Chinese medicines

Comment:
Therapeutic category: 5200
Product: D06927<JP>

Cross-references:
PubChem: 51091269
